RHEA:60680: (+)-artemisinic aldehyde + NADP(+) + H2O = (+)-artemisinate + NADPH + 2 H(+)

Participants:
- (+)-artemisinic aldehyde [artemisinic aldehyde]: CHEBI:64688; formula C15H22O, charge 0; SMILES C=C(C=O)[C@@H]1CC[C@@H](C)[C@@H]2CCC(C)=C[C@@H]21
- NADP(+) [NADP(3−)]: CHEBI:58349; formula C21H25N7O17P3, charge -3; SMILES NC(=O)c1ccc[n+]([C@@H]2O[C@H](COP(=O)([O-])OP(=O)([O-])OC[C@H]3O[C@@H](n4cnc5c(N)ncnc54)[C@H](OP(=O)([O-])[O-])[C@@H]3O)[C@@H](O)[C@H]2O)c1
- H2O [water]: CHEBI:15377; formula H2O, charge 0; SMILES O
- (+)-artemisinate: CHEBI:64782; formula C15H21O2, charge -1; SMILES C=C(C(=O)[O-])[C@@H]1CC[C@@H](C)[C@@H]2CCC(C)=C[C@@H]21
- NADPH [NADPH(4−)]: CHEBI:57783; formula C21H26N7O17P3, charge -4; SMILES NC(=O)C1=CN([C@@H]2O[C@H](COP(=O)([O-])OP(=O)([O-])OC[C@H]3O[C@@H](n4cnc5c(N)ncnc54)[C@H](OP(=O)([O-])[O-])[C@@H]3O)[C@@H](O)[C@H]2O)C=CC1
- 2 x H(+) [hydron]: CHEBI:15378; formula H, charge 1; SMILES [H+]
Reaction SMILES (left to right): [H][C@@]12CCC(C)=C[C@]1([H])[C@H](C(=C)C=O)CC[C@H]2C.NC(=O)C1=CC=C[N+]([C@@H]2O[C@H](COP(=O)([O-])OP(=O)([O-])OC[C@H]3O[C@@H](N4C=NC5=C4N=CN=C5N)[C@H](OP(=O)([O-])[O-])[C@@H]3O)[C@@H](O)[C@H]2O)=C1.[H]O[H]>>[H][C@@]12CCC(C)=C[C@]1([H])[C@H](C(=C)C(=O)[O-])CC[C@H]2C.NC(=O)C1=CN([C@@H]2O[C@H](COP(=O)([O-])OP(=O)([O-])OC[C@H]3O[C@@H](N4C=NC5=C4N=CN=C5N)[C@H](OP(=O)([O-])[O-])[C@@H]3O)[C@@H](O)[C@H]2O)C=CC1.[H+].[H+]
Status: approved, chemically balanced.
Gene Ontology function: GO:0033721 aldehyde dehydrogenase (NADP+) activity
Comment: Published in: Teoh K.H., Polichuk D.R., Reed D.W., Covello P.S. Molecular cloning of an aldehyde dehydrogenase implicated in artemisinin biosynthesis in Artemisia annua. Botany 87:635-642 (2009)
Specific form of: an aldehyde + NADP(+) + H2O = a carboxylate + NADPH + 2 H(+) (RHEA:11888)

Enzymes curated in Swiss-Prot (1 proteins, 1 organisms):
- Artemisia annua (Sweet wormwood): ALDH1, Aldehyde dehydrogenase 1 (C5I9X1; physiological direction left-to-right; experimental)
